Regulator: ZNF513 (zinc finger protein 513)
Species: Homo sapiens
Database: CollecTRI2
Regulator class: DNA-binding transcription factor
Content: signed links from curated resources and from text mining of abstracts (ExTRI2); counts in brackets are statements of an increase or a decrease

Activated targets (1):
- SOS1 (SOS Ras/Rac guanine nucleotide exchange factor 1): ExTRI2; PMID 37752101

Repressed targets (1):
- KIF3C (kinesin family member 3C): ExTRI2 (1 up, 1 down); PMID 37752101
